Text mining of the figure suggests these Homo sapiens genes: DMD, IRS1, MTOR, DAXX
Text mining of the figure suggests these Mus musculus genes: Dmd, Irs1, Mtor, Daxx

Caption: Genomic and non-genomic effects of glucocorticoid receptor (GR) binding to the different players of the inflammatory and metabolic pathways involved in the Duchenne muscular dystrophy (DMD) myocyte. The pathways indicated in orange are activated, the green indicates a return to the physiological status. The GR is depicted in red. Abbreviations: Daxx = death-associated protein, FOXO = forkhead box O, GLUT4 = glucose transporter 4, GR = glucocorticoid receptor, IκB = inhibitor of NF-κB, IRFs = interferon regulatory factors, Hsp72 = heat shock protein 72, IRS1 = insulin receptor substrate 1, JAK/STAT = Janus kinase/signal transducer and activator of transcription proteins, JNK = c-Jun N-terminal kinase, NFATc1 = nuclear translocation of nuclear factor of activated T cells c1, NF-κB = nuclear factor kappa-light-chain-enhancer of activated B cells, P = phosphorylation, p38 = p38 mitogen-activated protein kinases, PI3K/Akt/mTOR = Phosphoinositide 3-kinases/protein kinase B/mammalian target of rapamycin pathway, RAF/RAS/ERK = Rapidly Accelerated Fibrosarcoma/Ras-extracellular signal-regulated kinase, S6K1 = ribosomal protein S6 kinase beta-1, SMAD3 and -6 = Mothers Against Decapentaplegic homolog 3 and 6, TGF-β = transforming growth factor-β, TLR= Toll-like receptors.
Paper: Anti-Inflammatory and General Glucocorticoid Physiology in Skeletal Muscles Affected by Duchenne Muscular Dystrophy: Exploration of Steroid-Sparing Agents. Sandrine Herbelet, et al. Int J Mol Sci. 2020 Jul;21(13):4596. PMC7369834, F1
Pathway figure: Genomic and non-genomic effects of glucocorticoid receptor (GR) binding to the different players of the inflammatory and metabolic pathways involved in the Duchenne muscular dystrophy (DMD) myocyte
